gamma-Oxalocrotonate + H2O <=> 4-Hydroxy-2-oxopentanoate + CO2
KEGG reaction R04223

Equation:
gamma-Oxalocrotonate + H2O <=> 4-Hydroxy-2-oxopentanoate + CO2

Compounds:
  H2O (C00001, H2O)
  CO2 (C00011, CO2)
  gamma-Oxalocrotonate (C03453, C6H6O5)
  4-Hydroxy-2-oxopentanoate (C03589, C5H8O4)

Substrate-product pairs:
  gamma-Oxalocrotonate / 4-Hydroxy-2-oxopentanoate (RC01102)

Pathways:
  Benzoate degradation (map00362)
  Dioxin degradation (map00621)
  Metabolic pathways (map01100)
  Microbial metabolism in diverse environments (map01120)

Enzymes:
  (EC 4.1.1.-)
